EC 1.14.19.45: sn-1 oleoyl-lipid 12-desaturase

Class: Oxidoreductases (EC 1.-.-.-) > Acting on paired donors, with incorporation or reduction of molecular oxygen. The oxygen incorporated need not be derived from O2 (EC 1.14.-.-) > With oxidation of a pair of donors resulting in the reduction of molecular oxygen to two molecules of water (EC 1.14.19.-)
Reaction catalysed:
- a 1-[(9Z)-octadecenoyl]-2-acyl-glycerolipid + 2 reduced [2Fe-2S]-[ferredoxin] + O2 + 2 H(+) = a 1-[(9Z,12Z)-octadecdienoyl]-2-acyl-glycerolipid + 2 oxidized [2Fe-2S]-[ferredoxin] + 2 H2O
Rhea reactions: a 1-[(9Z)-octadecenoyl]-2-acyl-glycerolipid + 2 reduced [2Fe-2S]-[ferredoxin] + O2 + 2 H(+) = a 1-[(9Z,12Z)-octadecdienoyl]-2-acyl-glycerolipid + 2 oxidized [2Fe-2S]-[ferredoxin] + 2 H2O (RHEA:46776)
Comments:
- The enzyme, characterized from cyanobacteria, introduces a cis double bond at carbon 12 of oleoyl groups (18:1) attached to the sn-1 position of glycerolipids.
- The enzyme is a methyl-end desaturase, introducing the new double bond between a pre-existing double bond and the methyl-end of the fatty acid.
- It is non-specific with respect to the polar head group of the glycerolipid.
Cofactors recorded on its proteins: Fe(2+) (5)
Pathways recorded on its proteins:
- Lipid metabolism; polyunsaturated fatty acid biosynthesis (5)

Swiss-Prot proteins (5 in 5 organisms):
- Anabaena variabilis: desA (Q79F72)
- Limnospira platensis (Arthrospira platensis): desA (Q54794)
- Picosynechococcus sp. (strain ATCC 27264 / PCC 7002 / PR-6) (Agmenellum quadruplicatum): desA (Q55231)
- Synechocystis sp. (strain ATCC 27184 / PCC 6803 / Kazusa): desA (P20388)
- Synechocystis sp. (strain PCC 6714) (Aphanocapsa sp. (strain PCC 6714)): desA (Q55230)
